TFIIA-TRF2 complex
Homo sapiens, CORUM

TRF2-TFIIA complex is able to replace TBP or TFIID in basal or activated transcription from various RNA polymerase II promoters.

Functions: nucleus; regulation of DNA-templated transcription; regulation of RNA biosynthetic process
Purification: anti tag coimmunoprecipitation
Reference: PMID 10570139

Subunits (3):
- GTF2A1 (general transcription factor IIA subunit 1): Transcription initiation factor IIA subunit 1
- GTF2A2 (general transcription factor IIA subunit 2): Transcription initiation factor IIA subunit 2
- TERF2 (telomeric repeat binding factor 2): Telomeric repeat-binding factor 2
